Causal activity model. Organism: Saccharomyces cerevisiae S288C.

1. protein-macromolecule adaptor activity, enabled by BCP1 [direct assay: PMID 27913624]

Gene products: BCP1

Model: enabled by BCP1 Scer